ADPglucose:protein 4-alpha-D-glucosyltransferase
KEGG reaction R02420

[Equation]
ADP-glucose + Protein <=> ADP + alpha-D-Glucosyl-protein

[Compounds]
* ADP (C00008, C10H15N5O10P2)
* Protein (C00017, C2H4NO2R(C2H2NOR)n)
* ADP-glucose (C00498, C16H25N5O15P2)
* alpha-D-Glucosyl-protein (C01140, C6H11O6R)

[Substrate-product pairs]
* ADP / ADP-glucose (RC00005)

[Enzymes]
* alpha-1,4-glucan-protein synthase (ADP-forming) (EC 2.4.1.113)
